# HCV core to TNF-NFKB signaling pathway
KEGG network element N00269, Homo sapiens
Type: Pathogen

[Definition]
Core -> NFKB

[Steps]
1) Core activates NFKB (NFKB1+RELA).

[Perturbants]
- K22271 (Core)  Core; HCV core protein

[Genes]
- NFKB1; nuclear factor kappa B subunit 1 (GeneID 4790)
- RELA; RELA proto-oncogene, NF-kB subunit (GeneID 5970)

[Network maps]
- TNF signaling (nt06516)
- Hepatocellular carcinoma (nt06263)
- Hepatitis C virus (HCV) (nt06163)

[Pathways]
- Hepatitis C (hsa05160)

[Diseases]
- Hepatocellular carcinoma (H00048)

[References]
- Marusawa H et al. Hepatitis C virus core protein inhibits Fas- and tumor necrosis factor alpha-mediated apoptosis via NF-kappaB activation. J Virol 73:4713-20 (1999) doi:10.1128/JVI.73.6.4713-4720.1999
- Panteva M et al. Hepatitis viruses and the MAPK pathway: is this a survival strategy? Virus Res 92:131-40 (2003) doi:10.1016/S0168-1702(02)00356-8
- Tran G. The role of hepatitis C virus in the pathogenesis of hepatocellular carcinoma Biosci Horiz 1:167-175 (2008) doi:10.1093/biohorizons/hzn020
